Cell division activator CedA (cedA, b1731, UniProt P0AE60)

Organism: Escherichia coli K-12 MG1655
General function: regulation of cell division
Specific function: Activates the cell division inhibited by chromosomal DNA over-replication.

Gene Ontology
Function: cell cycle; cell division; DNA binding; regulation of cell division